Lipopolysaccharide biosynthesis in Shewanella sp. (strain W3-18-1)

Class: Bacterial outer membrane biogenesis

Member: 2-dehydro-3-deoxyphosphooctonate aldolase, gene kdsA (Sputw3181_3365), UniProt A1RND3, EC 2.5.1.55
  D-arabinose 5-phosphate + phosphoenolpyruvate + H2O = 3-deoxy-alpha-D-manno-2-octulosonate-8-phosphate + phosphate [RHEA:14053]
  Location: Cytoplasm
  Evidence for the pathway: by sequence model
Member: 8-amino-3,8-dideoxy-manno-octulosonate cytidylyltransferase, gene kdsB (Sputw3181_1884), UniProt A1RJ74, EC 2.7.7.90
  8-amino-3,8-dideoxy-alpha-D-manno-octulosonate + CTP = CMP-8-amino-3,8-dideoxy-alpha-D-manno-oct-2-ulosonate + diphosphate [RHEA:49284]
  Location: Cytoplasm
  Evidence for the pathway: by sequence model
